Curated chemical-gene interactions, Comparative Toxicogenomics Database
Organism: Mus musculus

Interactions in context:
- the compound binds to and results in increased activity of ADCYAP1R1 protein (PMID 21059121)

Compound: Vasodilator Agents (MeSH D014665)
